Tryptophan metabolism and Nrf2 pathway in the brain
Neuronutrition and Nrf2 Brain Resilience Signaling: Epigenomics and Metabolomics for Personalized Medicine in Nervous System Disorders from Bench to Clinic. Maria Concetta Scuto, et al. Int J Mol Sci. 2025 Oct;26(19). PMC12524800, F2

Overview of tryptophan metabolism and Nrf2 pathway in the brain. Created in BioRender. Scuto, M. (2025) https://BioRender.com/8y7pjn5. Tryptophan is a central metabolite capable of degradation through three specific pathways, shown in the schematic diagram, to generate different neuroactive metabolites. Abbreviations: TRP, tryptophan; IDO, indoleamine-2,3-dioxygenase; TDO, tryptophan-2,3-dioxygenase; KAT, kynurenine aminotransferase I–III; AA, anthranilic acid; 3-HK, 3-hydroxykynurenine; 3-HAA, 3-hydroxyanthrenillc acid; KMO, kynurenine 3-monooxygenase; HAAO, 3-hydroxyanthranilate 3,4-dioxygenase; KP, kynurenine pathway; KYNA, kynurenic acid; PA, picolinic acid; QUINA, quinolinic acid; TPH, tryptophan hydroxylase; CA, cinnabarinic acid; XA, xanthurenic acid; NAD+, nicotinamide adenine dinucleotide; 5-HTP, 5-hydroxytryptophan; TPH, tryptophan hydroxylase
